achromobactin (cpd25927) in ModelSEED biochemistry

formula C22H25N3O16, charge -4, mass 591.0; SMILES O=C(CC(O)(CC(=O)OCCN1C(=O)CCC1(O)C(=O)[O-])C(=O)[O-])NCCC(C(=O)[O-])N1C(=O)CCC1(O)C(=O)[O-]; InChIKey JIVPNYWQBCSFIL-UHFFFAOYSA-J

MetaCyc CPD-9986

Formed in:
- ATP + 2-Oxoglutarate + alpha-ketoglutaryl-diaminobutyryl-citryl-ethanolamine <=> PPi + AMP + H+ + achromobactin (rxn21991)
- ATP + 2-Oxoglutarate + diaminobutyryl-citryl-ethanolamino-alpha-ketoglutarate <=> PPi + AMP + H+ + achromobactin (rxn21992)